Operon: mcbA
Organism: Escherichia coli K-12 MG1655
Source: RegulonDB 14.5
Location: 841796-842056, reverse strand
Promoter sequences: the transcription start is the capital letter

Genes in order:
1. mcbA (b0806): DUF1471 domain-containing protein McbA

Transcription units:
- mcbA, from promoter mcbAp5 (sigma70), start -97 from mcbA, sequence aaaaatcagcattatgcatgtcattgatttgtcttattttgtaaaaatatatcgttcaaaAaataagcacatctctgtcaa; repressed by McbR. Weak evidence, PMID 22830299.
